Reaction: CO2 + 2 NADP(+) + (1E,2S)-2-methylbutanal oxime + 3 H2O = 2 H(+) + L-isoleucine + 2 O2 + 2 NADPH
Mass and charge balanced.
Compounds:
- CO2 (MNXM13; chebi:16526), CO2, charge 0, SMILES O=C=O
- NADP(+) (MNXM5; chebi:58349), C21H25N7O17P3, charge -3, SMILES NC(=O)C1=CC=C[N+]([C@@H]2O[C@H](COP(=O)([O-])OP(=O)([O-])OC[C@H]3O[C@@H](N4C=NC5=C4N=CN=C5N)[C@H](OP(=O)([O-])[O-])[C@@H]3O)[C@@H](O)[C@H]2O)=C1
- (1E,2S)-2-methylbutanal oxime (MNXM730034; chebi:134628), C5H11NO, charge 0, SMILES CC[C@H](C)/C=N/O
- H2O (WATER; mnx:WATER), H2O, charge 0, SMILES [H]O[H]
- H(+) (MNXM1; mnx:PROTON), H, charge 1, SMILES [H+]
- L-isoleucine (MNXM728337; chebi:58045), C6H13NO2, charge 0, SMILES CC[C@H](C)[C@H]([NH3+])C(=O)[O-]
- O2 (MNXM735438; chebi:15379), O2, charge 0, SMILES O=O
- NADPH (MNXM738702; chebi:57783), C21H26N7O17P3, charge -4, SMILES NC(=O)C1=CN([C@@H]2O[C@H](COP(=O)([O-])OP(=O)([O-])OC[C@H]3O[C@@H](N4C=NC5=C4N=CN=C5N)[C@H](OP(=O)([O-])[O-])[C@@H]3O)[C@@H](O)[C@H]2O)C=CC1

The same reaction in each source database:
- ModelSEED: 2 NADPH + 2 O2 + 2 H+ + L-Isoleucine = 3 H2O + 2 NADP + CO2 + 2-methylbutanal oxime
- ModelSEED: 2 NADPH + 2 O2 + 2 H+ + L-Isoleucine = 3 H2O + 2 NADP + CO2 + (E)-2-methylbutanal oxime

Names: L-isoleucine,NADPH:oxygen oxidoreductase (N-hydroxylating); R09403; CYP79D3; 1.14.13.117-RXN.c; CYP79D4; isoleucine N-monooxygenase; 1.14.13.117-RXN.v
EC numbers: 1.14.13.117 (Transferred entry: 1.14.14.39)
Source identifiers: ModelSEED rxn16240, ModelSEED rxn17073, ModelSEED rxn17074
MetaNetX MNXR173694
